MetaCyc pathway class: D-Galactarate Degradation

ModelSEED biochemistry holds 8 reactions in this class.

Broader classes: Sugar Acid Degradation; Sugar Derivative Degradation; Carboxylate Degradation; Secondary Metabolite Degradation; Degradation/Utilization/Assimilation

Pathways whose reactions all fall in this class (2):
- D-galactarate degradation I (6 reactions)
- D-galactarate degradation II (3 reactions)